SH3RF2: innate immunity interactions
Curated in InnateDB. Organism: Homo sapiens.

- APP physically associates with SH3RF2 (physical association). protein array, PMID 21832049